Pwp2: innate immunity interactions
Curated in InnateDB. Organism: Mus musculus.

- Eed interacts with Pwp2 (physical association). coimmunoprecipitation, stem cell, embryo, PMID 24457600; affinity chromatography technology, PMID 24457600